Curated chemical-gene interactions, Comparative Toxicogenomics Database
Organism: Mus musculus

Interactions in context:
- the compound inhibits the reaction [SLC29A1 protein results in increased uptake of Uridine] (PMID 11085929)

Effects on cell and tissue processes:
- the compound inhibits the reaction [Vitamin A results in increased positive regulation of retinoic acid receptor signaling pathway], in Embryo, Mammalian, Fibroblasts, Cell Line (PMID 26820057)

Compound: Dilazep (MeSH D004109)
